internalin B
KEGG ortholog K13731
Symbol: inlB

## Pathways
* Bacterial invasion of epithelial cells (map05100)

## References
* Courtemanche N and Barrick D. Folding thermodynamics and kinetics of the leucine-rich repeat domain of the virulence factor Internalin B. Protein Sci 17:43-53 (2008) PMID:18156467
